Organism: Yersinia pestis

Sub-pathway: L-glutamate and succinate from L-arginine
Step 1 of 5: Arginine N-succinyltransferase, gene astA (YPO1963), UniProt Q9ZC67, EC 2.3.1.109
  succinyl-CoA + L-arginine = N(2)-succinyl-L-arginine + CoA + H(+) [RHEA:15185]
  Function: Catalyzes the transfer of succinyl-CoA to arginine to produce N(2)-succinylarginine.
  Evidence for the pathway: by sequence model
Step 2 of 5: N-succinylarginine dihydrolase, gene astB (YPO1965), UniProt Q8D0D8, EC 3.5.3.23
  N(2)-succinyl-L-arginine + 2 H2O + 2 H(+) = N(2)-succinyl-L-ornithine + 2 NH4(+) + CO2 [RHEA:19533]
  Function: Catalyzes the hydrolysis of N(2)-succinylarginine into N(2)-succinylornithine, ammonia and CO(2).
  Evidence for the pathway: by sequence model
Step 3 of 5: Succinylornithine transaminase, gene astC (YPO1962), UniProt Q8D0D7, EC 2.6.1.81
  N(2)-succinyl-L-ornithine + 2-oxoglutarate = N-succinyl-L-glutamate 5-semialdehyde + L-glutamate [RHEA:16953]
  Cofactors: pyridoxal 5'-phosphate
  Function: Catalyzes the transamination of N(2)-succinylornithine and alpha-ketoglutarate into N(2)-succinylglutamate semialdehyde and glutamate. Can also act as an acetylornithine aminotransferase.
  Evidence for the pathway: by sequence model
Step 4 of 5: N-succinylglutamate 5-semialdehyde dehydrogenase, gene astD (YPO1964), UniProt Q9ZC68, EC 1.2.1.71
  N-succinyl-L-glutamate 5-semialdehyde + NAD(+) + H2O = N-succinyl-L-glutamate + NADH + 2 H(+) [RHEA:10812]
  Evidence for the pathway: by sequence model
Step 5 of 5: Succinylglutamate desuccinylase, gene astE (YPO1966), UniProt Q9ZC70, EC 3.5.1.96
  N-succinyl-L-glutamate + H2O = L-glutamate + succinate [RHEA:15169]
  Cofactors: Zn(2+)
  Evidence for the pathway: by sequence model

Pathway: L-arginine degradation via AST pathway (amino-acid degradation) in Yersinia pestis.
